Composed modular bond graph model of EGFR-Ras-MAPK signalling pathway
A semantics, energy-based approach to automate biomodel composition. Niloofar Shahidi, et al. PLoS One. 2022;17(6):e0269497. PMC9165793, F10

The blue dashed boxes represent the bond graph modules, the yellow boxes show the merged common components between the modules (each sharing a common potential by a ‘0: u’ junction), and the blue harpoons represent the bonds between the modules and common components. The inter-module bonds, along with the internal bonds between the components in each module, are defined and automatically applied to the model using the whole connectivity matrix. The EGFR and MAPK cycles also share common potentials with CS:ATP, CS:ADP, and CS:Pi.
